Griseorhodin A biosynthetic gene cluster (DoBISCUIT) (part 2 of 2)

Organism: Streptomyces sp. JP95; strain JP95

- grhK (Griseo_00190, AF509565 19815-21404, +): putative drug resistance transporter. 4.3 transport
  PMID 12323376: A gene cluster from a marine Streptomyces encoding the biosynthesis of the aromatic spiroketal polyketide griseorhodin A. (Chem Biol. , 2002) Curator's comment: griseorhodin A生合成gene clusterのクローニング、シークエンス、異種性発現。 GrhK: Efflux protein 配列解析のみ。 自己抵抗性をもたらすtransporterの可能性が述べられている。 Related Reference ACC Q9ZGB6 NITE Lando_00240 PmId PMID 18537830: Coordination of export and glycosylation of landomycins in Streptomyces cyanogenus S136. (FEMS Microbiol Lett. , 2008) Curator's comment: Blast 370th, id40%, 8e-72 Streptomyces cyanogenus_lanJ LanJ [DoBISCUIT]landomycins resistance transporter 反対向きの遺伝子ペア TetR-family regulator (lanK) and efflux protein (lanJ)の特徴づけ。 lanJ過剰発現株は外因的に加えたlandomycin A and Dへの抵抗性が増す。 lanK過剰発現株はlandomycins Aへの抵抗性が低い。 よって提唱されている通りLanJはlandomycinsを排出して抵抗性をもたらすefflux proteinであり、 LanKはlanJを支配下に置くrepressorである。 lanJ過剰発現株はlandomycin A and B産生が減り、D(disaccharide)が1.5倍に増えた。 これは未熟な前駆体が排出されてしまうためだと説明されている。
- grhL (Griseo_00200, AF509565 21607-22638, +): putative O-methyltransferase. 3.2 modification methylation; EC 2.1.1.-
  PMID 12323376: A gene cluster from a marine Streptomyces encoding the biosynthesis of the aromatic spiroketal polyketide griseorhodin A. (Chem Biol. , 2002) Curator's comment: griseorhodin A生合成gene clusterのクローニング、シークエンス、異種性発現。 GrhL: Methyltransferase 配列解析のみ。tetracenomycin 8-O-methyltransferase TcmOに似ている。 griseorhodinsはmethoxy基を含むので、methyltransferaseの存在が期待される。 Related Reference ACC P39896 PmId PMID 3460987: ( , ) PMID 1548230: Nucleotide sequence of the tcmII-tcmIV region of the tetracenomycin C biosynthetic gene cluster of Streptomyces glaucescens and evidence that the tcmN gene encodes a multifunctional cyclase-dehydratase-O-methyl transferase. (J Bacteriol. , 1992) Curator's comment: Blast 3rd, id47%, 2e-70 Streptomyces glaucescens_tcmO Tetracenomycin polyketide synthesis 8-O-methyl transferase tcmO(EC 2.1.1.-) S.glaucescens由来の抗生物質tetracenomycin C (Tcm C)合成に関わる遺伝子の一つ、tcmN に関する実験論文だがtcmOについても検証されており、DNAシークエンス解析やrecombinantタンパク(MBPとのfusionタンパク)の発現解析、相補試験などを行っている。 tcmO locus内にdeletionのあるmutant IVは8-demethyl-Tcm C中間体を産生する(ref. PMID:3460987)。 tcmOを含むfragmentはこのmutant IVを相補できる。 よって、tcmOは8-O-methyl transferaseをコードする。 異種性発現の結果がtcmKLMNでもtcmKLMNOでも同じだったので、早期中間体は基質とならない。
- grhO8 (Griseo_00210, AF509565 22699-24288, +): putative hydroxylase. 3.1 modification hydroxylation
  PMID 12323376: A gene cluster from a marine Streptomyces encoding the biosynthesis of the aromatic spiroketal polyketide griseorhodin A. (Chem Biol. , 2002) PMID 19175308: Cleavage of four carbon-carbon bonds during biosynthesis of the griseorhodin a spiroketal pharmacophore. (J Am Chem Soc. , 2009) Curator's comment: [PMID:12323376](2002) griseorhodin A生合成gene clusterのクローニング、シークエンス、異種性発現。 GrhO8: FAD-dependent monooxygenase 配列解析のみ。 GrhO5, GrhO8 and GrhO9は芳香族systemsのhydroxylationsに関連したFAD-dependent monooxygenasesに有意な相同性あり。 GrhO5, GrhO8, and/or GrhO9が5つのring hydroxylationsをたぶん触媒する。 --- [PMID: 19175308](2009) grhO8: FAD-dependent oxygenase grhO8 mutantはC26H20O9のcompound16を蓄積。 この化合物は中間体collinone(O12)よりOがずっと少ないので、生合成経路の上流に割り当てられる。 GrhM→GrhO8→GrhO9 Related Reference ACC Q8KSX0 NITE Griseo_00220 Curator's comment: Blast 2nd, id47%, 1e-117 grh cluster内homolog grhO9 ACC Q8KSX7 NITE Griseo_00150 Curator's comment: Blast 6th, id45%, 1e-101 grh cluster内homolog grhO5 ACC Q2PWU9 PmId PMID 8830701: ( , ) Curator's comment: Blast 64th, id41%, 2e-94 Burkholderia sp. DNT_dntB 4-methyl-5-nitrocatechol monooxygenase -- [PMID:8830701](1996) 4-methyl-5-nitrocatechol → 2-hydroxy-5-methylquinoneへのNO2基を除去を伴う変換を触媒する4-methyl-5-nitrocatechol monooxygenase DntBタンパクの分離、精製、シークエンス、活性測定。 -- [PMID:16751499](2006) DntBは基質幅が狭いが、他の基質も受け入れるDntB M22L/L380Iを形成して活性をwildと比較している。 4-Methyl-5-nitrocatechol, 4-nitrocatechol, 4-nitrophenol, 3-methyl-4-nitrophenol を基質とした初速度測定をしている。 ACC Q9L4Y1 NITE Ello_00070 PmId PMID 1132
- grhO9 (Griseo_00220, AF509565 26118-24529, -): putative hydroxylase. 3.1 modification hydroxylation
  PMID 12323376: A gene cluster from a marine Streptomyces encoding the biosynthesis of the aromatic spiroketal polyketide griseorhodin A. (Chem Biol. , 2002) PMID 19175308: Cleavage of four carbon-carbon bonds during biosynthesis of the griseorhodin a spiroketal pharmacophore. (J Am Chem Soc. , 2009) Curator's comment: [PMID:12323376](2002) griseorhodin A生合成gene clusterのクローニング、シークエンス、異種性発現。 GrhO9: FAD-dependent monooxygenase 配列解析のみ。 GrhO5, GrhO8 and GrhO9は芳香族systemsのhydroxylationsに関連したFAD-dependent monooxygenasesに有意な相同性あり。 GrhO5, GrhO8, and/or GrhO9が5つのring hydroxylationsをたぶん触媒する。 --- [PMID: 19175308](2009) grhO9: FAD-dependent oxygenase grhO9 mutantはC27H21O10のcompound13を蓄積。 この化合物は中間体collinone(O12)よりOが少ないので、生合成経路の上流に割り当てられる。 GrhM→GrhO8→GrhO9 Related Reference ACC Q8KSX1 NITE Griseo_00210 Curator's comment: Blast 3rd, id47%, 1e-114 grh cluster内homolog grhO8 ACC Q8KSX7 NITE Griseo_00150 Curator's comment: Blast 8th, id44%, 2e-97 grh cluster内homolog grhO5 ACC Q2PWU9 PmId PMID 8830701: ( , ) Curator's comment: Blast 4th, id45%, 1e-107 Burkholderia sp. DNT_dntB 4-methyl-5-nitrocatechol monooxygenase -- [PMID:8830701](1996) 4-methyl-5-nitrocatechol → 2-hydroxy-5-methylquinoneへのNO2基を除去を伴う変換を触媒する4-methyl-5-nitrocatechol monooxygenase DntBタンパクの分離、精製、シークエンス、活性測定。 -- [PMID:16751499](2006) DntBは基質幅が狭いが、他の基質も受け入れるDntB M22L/L380Iを形成して活性をwildと比較している。 4-Methyl-5-nitrocatechol, 4-nitrocatechol, 4-nitrophenol, 3-methyl-4-nitrophenol を基質とした初速度測定をしている。 ACC P39888 PmId PMID 8509339: ( , ) Curator'
- grhM (Griseo_00230, AF509565 26432-26884, +): putative hydroxylase. 3.1 modification hydroxylation
  PMID 12323376: A gene cluster from a marine Streptomyces encoding the biosynthesis of the aromatic spiroketal polyketide griseorhodin A. (Chem Biol. , 2002) PMID 19175308: Cleavage of four carbon-carbon bonds during biosynthesis of the griseorhodin a spiroketal pharmacophore. (J Am Chem Soc. , 2009) Curator's comment: [PMID:12323376](2002) griseorhodin A生合成gene clusterのクローニング、シークエンス、異種性発現。 GrhM: Unknown 配列解析のみ。 -- [PMID: 19175308](2009) grhM: Unknown grhM mutantではC26H20O8のcompound17を蓄積。 これは中間体collinone(O12)よりOが少ないので、生合成経路の上流に割り当てられる。 GrhM→GrhO8→GrhO9 Related Reference ACC Q2MGC4 NITE Fred_00150 PmId PMID 19620242: In vivo investigation of the roles of FdmM and FdmM1 in fredericamycin biosynthesis unveiling a new family of oxygenases. (J Biol Chem. , 2009) Curator's comment: Blast 6th, id46%, 4e-18 Streptomyces griseus_fdmM Putative monooxygenase [DoBISCUIT]C-6 hydroxylase delta-fdmM, delta-fdmM1 mutantを作成し産物解析。 Fredericamycin (FDM)生合成において、FdmMはC-6、FdmM1はC-8での hydroxylationsを触媒する。 これらgenesのhomologはこれまで機能不明タンパクとされており、新しいoxygenase familyといえる。
- grhN (Griseo_00240, AF509565 27019-27462, +): hypothetical protein. 5.4 hypothetical protein
  PMID 12323376: A gene cluster from a marine Streptomyces encoding the biosynthesis of the aromatic spiroketal polyketide griseorhodin A. (Chem Biol. , 2002) PMID 19175308: Cleavage of four carbon-carbon bonds during biosynthesis of the griseorhodin a spiroketal pharmacophore. (J Am Chem Soc. , 2009) Curator's comment: [PMID:12323376](2002) griseorhodin A生合成gene clusterのクローニング、シークエンス、異種性発現。 GrhN: Unknown 配列解析のみ。 --- [PMID:19175308](2009) grhN mutantでもgriseorhodin A産生可能。
- grhP (Griseo_00250, AF509565 27459-29336, +): putative amide synthetase. 5.1 general function
  PMID 12323376: A gene cluster from a marine Streptomyces encoding the biosynthesis of the aromatic spiroketal polyketide griseorhodin A. (Chem Biol. , 2002) PMID 19175308: Cleavage of four carbon-carbon bonds during biosynthesis of the griseorhodin a spiroketal pharmacophore. (J Am Chem Soc. , 2009) Curator's comment: [PMID:12323376](2002) griseorhodin A生合成gene clusterのクローニング、シークエンス、異種性発現。 GrhP: Asparagine synthase 配列解析のみ。 carboxamidesを生成するclass II glutamine amidotransferasesに強く似ているが、関連タンパクとのalignmentの結果、acyl bindingに重大なN末CysがSerに変更されているのでinactiveの可能性あり。 -- [PMID:19175308](2009) grhP: amidotransferase grhP mutantではC26H18O10 or 11の化合物を蓄積。これは中間体collinone(O12)よりOが少ないので、collinone形成より上流の経路に関与すると考えられる。 Related Reference ACC Q3S8R1 NITE Oxtet_00050 PmId PMID 16597959: Engineered biosynthesis of a novel amidated polyketide, using the malonamyl-specific initiation module from the oxytetracycline polyketide synthase. (Appl Environ Microbiol. , 2006) PMID 21622525: Genetic characterization of enzymes involved in the priming steps of oxytetracycline biosynthesis in Streptomyces rimosus. (Microbiology. , 2011) Curator's comment: Blast 35th, id49%, 1e-151 Streptomyces rimosus_oxyD OxyD --- [PMID:16597959](2006) tetracyclines生合成はユニークなmalonamate starter unitでprimeされる。 amidated polykeidesの生合成にはoxy minimal PKS + oxyDで必要十分であることを異種性発現で確認。 OxyDはmalonyl-CoA or malonyl-ACPをamidateしてmalonamyl-CoA or malonamyl-ACPを得て、それから鎖伸長のためのoxy KS-CLFをprimeすると考えられている。 --- [PMID:21622525](2011) malonamate-primed o
- grhQ (Griseo_00260, AF509565 29428-29799, +): putative cyclase. pentangular; 3.4 other modification
  PMID 12323376: A gene cluster from a marine Streptomyces encoding the biosynthesis of the aromatic spiroketal polyketide griseorhodin A. (Chem Biol. , 2002) Curator's comment: griseorhodin A生合成gene clusterのクローニング、シークエンス、異種性発現。 GrhQ: CYC 配列解析のみ。 TcmI, JadI などangucycline cyclasesに似ている。 --- http://hss.ulb.uni-bonn.de/2012/2790/2790.htm "Investigations on the early biosynthetic steps of griseorhodin A" (学位論文) grhA, grhB, grhC, grhE, grhT, grhQをクローニングして、S.albusでの異種性発現に利用しているが、うまくいっていない。 grh cluster内cyclases GrhT or GrhQのdeletionは生合成を廃止し、polyketidesは検出されなかった。 ΔgrhH-P mutantでは早期中間体形成が見られたが、ΔgrhH-Q mutantではgriseorhodin A生合成がなかった。 これらの結果から、griseorhodin A生合成における早期のpolyketide組み立てには多酵素複合体形成が必要であると述べている。 Related Reference ACC P39890 PmId PMID 8218177: ( , ) Curator's comment: Blast 12th, id54%, 5e-27 Streptomyces glaucescens_tcmI Tetracenomycin polyketide synthesis protein tcmI abstract: Tetracenomycin (Tcm) F2 cyclaseはtcmI にコードされる。 gel-filtration chromatographyより、溶液中でhomotrimer形成と判明。 pH8.0以上で、TcmI はanthrone Tcm F2 → naphthacenone Tcm F1への環化を触媒。 これは4つある環の最後の1つのみの環化。 Km of 121 +/- 18.2 microM and Vmax of 704 +/- 62.3 nmol.min-1.mg-1 pH6.5以下では、Tcm F2 → 9-decarboxy Tcm F1(Tcm-C生合成経路のshunt産物)への環化を触媒。
- grhS (Griseo_00270, AF509565 29796-30230, +): putative oxidoreductase. 3.3 modification reduction
  note: similar to TcmJ
  PMID 12323376: A gene cluster from a marine Streptomyces encoding the biosynthesis of the aromatic spiroketal polyketide griseorhodin A. (Chem Biol. , 2002) Curator's comment: griseorhodin A生合成gene clusterのクローニング、シークエンス、異種性発現。 GrhS: Unknown 配列解析のみ。 WhiE-ORFIIとTcmJに似ている。これらタンパクの役割は完全にはわかっていないが、minimal PKS-cyclaseタンパク組み立ての安定化を通して環化された産物の収量を拡大するようだ。 GrhSにもっとも近しく関連したタンパクはRubDで、putative cyclaseとしてannotationされている。 Related Reference ACC P23157 PmId PMID 15701630: A novel quinone-forming monooxygenase family involved in modification of aromatic polyketides. (J Biol Chem. , 2005) Curator's comment: Blast 13th, id58%, 4e-34 Streptomyces coelicolor_SCO5319 16.7 kDa protein in whiE locus(WhiE ORF II) type III PKSに隣接して存在し、cupin superfamilyに属するMomAは、1,3,6,8-tetrahydroxynaphthalene (THN) → flaviolin へのmonooxygenationを触媒する。加えて基質としていくつかのpolyketidesを使用し、対応するquinoneを形成する。 MomAとAA配列類似のあるWhiE-ORFII はtype II minimal PKSの上流に隣接し、MomAと同様にTHNのmonooxygenationを触媒した。 よってcupin superfamilyに属する新規クラスのquinone形成monooxygenasesは、types II and III のPKSsによって合成された芳香族polyketidesの修飾に関連する。 WhiE-ORFII とAA配列類似のあるTcmJについても考察していて、PKS componentとの接着剤として働くarchitectural proteinというこれまでの提唱とは異なり、後期修飾段階に関連すると想定している。 ElmJ, TcmJ, GrhSを含んだalignmentあり。 Cupin motif内の重要なsitesは、GrhSにおいてWhiE-ORFIIと同じものが保存されている。 ACC P16558 PmId PMID 8244926: The tcmVI region of the tetracenomycin C biosynthetic gene cluster of Streptomyces glaucescens encodes the tetracenomycin F1 monooxygenase, tetracenomycin F2 cyclase, and, most likely, a second cyclase
- grhA (Griseo_00280, AF509565 30227-31507, +): polyketide synthase beta-ketoacyl synthase subunit. type II PKS; 1.1 PKS
  domain order (lower case is inactive): KS
  PMID 12323376: A gene cluster from a marine Streptomyces encoding the biosynthesis of the aromatic spiroketal polyketide griseorhodin A. (Chem Biol. , 2002) Curator's comment: griseorhodin A生合成gene clusterのクローニング、シークエンス、異種性発現。 GrhA: KS-alpha 配列解析のみ。 --- http://hss.ulb.uni-bonn.de/2012/2790/2790.htm "Investigations on the early biosynthetic steps of griseorhodin A" (学位論文) grhA, grhB, grhC, grhE, grhT, grhQをクローニングして、S.albusでの異種性発現に利用しているが、うまくいっていない。 grh cluster内cyclases GrhT or GrhQのdeletionは生合成を廃止し、polyketidesは検出されなかった。 ΔgrhH-P mutantでは早期中間体形成が見られたが、ΔgrhH-Q mutantではgriseorhodin A生合成がなかった。 これらの結果から、griseorhodin A生合成における早期のpolyketide組み立てには多酵素複合体形成が必要であると述べている。 Related Reference ACC Q54173 NITE Urd_00120 PmId PMID 7592377: Cloning and characterization of a polyketide synthase gene from Streptomyces fradiae Tu2717, which carries the genes for biosynthesis of the angucycline antibiotic urdamycin A and a gene probably involved in its oxygenation. (J Bacteriol. , 1995) Curator's comment: Blast 9th, id71%, 1e-172 Streptomyces fradiae_urdA Putative ketoacyl synthase urdEFABCDを含むcosmid purd8をS.lividans TK24へ導入すると、urdamycin抵抗性を獲得。 urdamycin産生株S.fradiae Tu2717染色体から、urdE-C末+urdFABを含むfragment g領域を削除するとurdamycin産生不可。 AA配列解析で、UrdAはPKS gene clustersのbeta-ketoacyl synthasesに高い類似性あり。 UrdAとUrdBはid36%で似ているが、UrdBにはないactive site cysteineをUrdAは持っている。 TcmK ketoacyl synthase or TcmL chain length factorのどちらかを障害してtetracenomycin C非産生にしたStreptomyces glaucescensのmutantで、urdFABを異種性発現したらどちらのmutantも相補され、tetrac
- grhB (Griseo_00290, AF509565 31504-32766, +): polyketide synthase chain length factor subunit. type II PKS; 1.1 PKS
  domain order (lower case is inactive): CLF
  PMID 12323376: A gene cluster from a marine Streptomyces encoding the biosynthesis of the aromatic spiroketal polyketide griseorhodin A. (Chem Biol. , 2002) Curator's comment: griseorhodin A生合成gene clusterのクローニング、シークエンス、異種性発現。 GrhB: KS-beta 配列解析のみ。 --- http://hss.ulb.uni-bonn.de/2012/2790/2790.htm "Investigations on the early biosynthetic steps of griseorhodin A" (学位論文) grhA, grhB, grhC, grhE, grhT, grhQをクローニングして、S.albusでの異種性発現に利用しているが、うまくいっていない。 grh cluster内cyclases GrhT or GrhQのdeletionは生合成を廃止し、polyketidesは検出されなかった。 ΔgrhH-P mutantでは早期中間体形成が見られたが、ΔgrhH-Q mutantではgriseorhodin A生合成がなかった。 これらの結果から、griseorhodin A生合成における早期のpolyketide組み立てには多酵素複合体形成が必要であると述べている。 Related Reference ACC Q54496 NITE Nogl_00380 PmId PMID 8668120: A gene cluster involved in nogalamycin biosynthesis from Streptomyces nogalater: sequence analysis and complementation of early-block mutations in the anthracycline pathway. (Mol Gen Genet. , 1996) Curator's comment: Blast 9th, id61%, 1e-125 Streptomyces nogalater_snoa2 Snoa2 [DoBISCUIT]polyketide synthase chain length factor subunit S. nogalaterのanthracycline生合成gene clusterを解析。 11kb領域に11ORFs(snoEDCBA123XYZ)が同定されている。 sno2: CLF aclacinomycin生合成がブロックされたS.galilaeus mutantsの相補によりminimal PKSを確認している。
- grhT (Griseo_00300, AF509565 32829-34037, +): putative cyclase/putative ketoreductase. 1st and 2nd ring unreduced polyketide; 3.4 other modification
  PMID 12323376: A gene cluster from a marine Streptomyces encoding the biosynthesis of the aromatic spiroketal polyketide griseorhodin A. (Chem Biol. , 2002) Curator's comment: griseorhodin A生合成gene clusterのクローニング、シークエンス、異種性発現。 GrhT: Bifunctional CYC-3-oxoacyl-ACP reductase N末150aaはC7-C17(←16?)の間で2nd ringの環化を触媒し、C9-C14の間の1st ring閉環を指示するTcmN typeのaromatasesに強い類似性を示す。 C末はshort chain dehydrogenase/reductase(SDR) familyの酵素に似ている。 rubromycinのRubG and RubF、pradimicinのORF7に似ているが、どれも特徴づけされていない。 GrhO2, GrhO10, or GrhTがたぶんC19 ketoreductionを触媒する。 --- http://hss.ulb.uni-bonn.de/2012/2790/2790.htm "Investigations on the early biosynthetic steps of griseorhodin A" (学位論文) grhA, grhB, grhC, grhE, grhT, grhQをクローニングして、S.albusでの異種性発現に利用しているが、うまくいっていない。 grh cluster内cyclases GrhT or GrhQのdeletionは生合成を廃止し、polyketidesは検出されなかった。 ΔgrhH-P mutantでは早期中間体形成が見られたが、ΔgrhH-Q mutantではgriseorhodin A生合成がなかった。 これらの結果から、griseorhodin A生合成における早期のpolyketide組み立てには多酵素複合体形成が必要であると述べている。 Related Reference ACC P16559 PmId PMID 1548230: Nucleotide sequence of the tcmII-tcmIV region of the tetracenomycin C biosynthetic gene cluster of Streptomyces glaucescens and evidence that the tcmN gene encodes a multifunctional cyclase-dehydratase-O-methyl transferase. (J Bacteriol. , 1992) PMID 8692863: Deciphering the mechanism for the assembly of aromatic polyketides by a bacterial polyketide synthase. (Proc Natl Acad Sci U S A. , 1996) PMID 9195917: Domain analysis of the molecular recognition features of aromatic polyketide synthas
- grhO10 (Griseo_00310, AF509565 34070-34819, +): putative ketoreductase. 3.3 modification reduction
  PMID 12323376: A gene cluster from a marine Streptomyces encoding the biosynthesis of the aromatic spiroketal polyketide griseorhodin A. (Chem Biol. , 2002) Curator's comment: griseorhodin A生合成gene clusterのクローニング、シークエンス、異種性発現。 GrhO10: 3-oxoacyl-ACP reductase 配列解析のみ。 short chain dehydrogenase/reductase (SDR) familyのタンパクに似ている。 環化に先立つC-19 ketoreductionに関与するかもしれない。 Related Reference ACC B1GSM5 NITE Bena_00150 PmId PMID 17625850: Biosynthesis of pentangular polyphenols: deductions from the benastatin and griseorhodin pathways. (J Am Chem Soc. , 2007) Curator's comment: Blast 5th, id58%, 2e-73 Streptomyces sp. A2991200_benL BenL protein [DoBISCUIT]C-6 ketoreductase benL不活化は6-hydroxy benastatin and bequinostatin derivativesなどを形成。 これら産物はすべてD-ring構造をエノール化しているので、BenLは明らかにKRとして機能する。 相補により、比率は異なるがwildの産物特性を回復する。 以上から、BenLがpentangular pathwaysでC-19 KRとして機能すると述べている。 この論文でのC-19というpositionは修飾前の線状polyketideでの位置。 提唱経路では、keto基還元は環化後に起こるとされている。 環化後のpositionだとC-6に相当する。 また芳香族polyketides生合成に関連するKRsの系統解析も実施。 GrhO10, GrhTはBenLと同じ群であることが示されている。
- grhU (Griseo_00320, AF509565 34821-35144, +): hypothetical protein. 5.4 hypothetical protein
  PMID 12323376: A gene cluster from a marine Streptomyces encoding the biosynthesis of the aromatic spiroketal polyketide griseorhodin A. (Chem Biol. , 2002) Curator's comment: griseorhodin A生合成gene clusterのクローニング、シークエンス、異種性発現。 GrhU: Unknown 配列解析のみ。 --- http://hss.ulb.uni-bonn.de/2012/2790/2790.htm "Investigations on the early biosynthetic steps of griseorhodin A" (学位論文) grhU or grhV deleted grh clusterをS. albusで発現して産物解析。 両mutantsの異種性発現は化合物の複雑な混合物をもたらした。
- grhV (Griseo_00330, AF509565 35141-35449, +): hypothetical protein. 5.4 hypothetical protein

PKS Type: TypeII
Starter Unit: acetyl-CoA
Chain Length: 13
Sugar Unit: none
Classification: Rubromycin
Activity: Antibacterial, human telomerase inhibitor
Composition: C25H16O12, Griseorhodin A

References
A gene cluster from a marine Streptomyces encoding the biosynthesis of the aromatic spiroketal polyketide griseorhodin A. Li A, Piel J. Chem Biol. 9 (2002) 1017-26, PMID 12323376
Biosynthesis of pentangular polyphenols: deductions from the benastatin and griseorhodin pathways. Lackner G, Schenk A, Xu Z, Reinhardt K, Yunt ZS, Piel J, Hertweck C. J Am Chem Soc. 129 (2007) 9306-12, PMID 17625850
Cleavage of four carbon-carbon bonds during biosynthesis of the griseorhodin a spiroketal pharmacophore. Yunt Z, Reinhardt K, Li A, Engeser M, Dahse HM, Gutschow M, Bruhn T, Bringmann G, Piel J. J Am Chem Soc. 131 (2009) 2297-305, PMID 19175308